Organism: Saccharomyces cerevisiae S288C
Source: Saccharomyces Genome Database

Activated targets (1):
- ARF1 (YDL192W), Arf family GTPase ARF1: in vitro assay

Regulator: SEC7
Regulator gene: YDR170C, Arf family guanine nucleotide exchange factor SEC7
